TLR3, MYD88, IRAK

Organism: Homo sapiens

Subunits:
Toll-like receptor 3 (TLR3, UniProt O15455). Key component of innate and adaptive immunity. TLRs (Toll-like receptors) control host immune response against pathogens through recognition of molecular patterns specific to microorganisms. TLR3 is a nucleotide-sensing TLR which is activated by double-stranded RNA, a sign of viral infection. Acts via the adapter TRIF/TICAM1, leading to NF-kappa-B activation, IRF3 nuclear translocation, cytokine secretion and the inflammatory response.
Myeloid differentiation primary response protein MyD88 (MYD88, UniProt Q99836). Adapter protein involved in the Toll-like receptor and IL-1 receptor signaling pathway in the innate immune response (PubMed:15361868, PubMed:18292575). Acts via IRAK1, IRAK2, IRF7 and TRAF6, leading to NF-kappa-B activation, cytokine secretion and the inflammatory response (PubMed:15361868, PubMed:24316379, PubMed:19506249). Increases IL-8 transcription (PubMed:9013863). Involved in IL-18-mediated signaling pathway. Activates IRF1 resulting in its rapid migration into the nucleus to mediate an efficient induction of IFN-beta, NOS2/INOS, and IL12A genes. MyD88-mediated signaling in intestinal epithelial cells is crucial for maintenance of gut homeostasis and controls the expression of the antimicrobial lectin REG3G in the small intestine (By similarity).
Interleukin-1 receptor-associated kinase 1 (IRAK1, UniProt P51617), EC 2.7.11.1. Serine/threonine-protein kinase that plays a critical role in initiating innate immune response against foreign pathogens. Involved in Toll-like receptor (TLR) and IL-1R signaling pathways. Is rapidly recruited by MYD88 to the receptor-signaling complex upon TLR activation. Association with MYD88 leads to IRAK1 phosphorylation by IRAK4 and subsequent autophosphorylation and kinase activation. Phosphorylates E3 ubiquitin ligases Pellino proteins (PELI1, PELI2 and PELI3) to promote pellino-mediated polyubiquitination of IRAK1. Then, the ubiquitin-binding domain of IKBKG/NEMO binds to polyubiquitinated IRAK1 bringing together the IRAK1-MAP3K7/TAK1-TRAF6 complex and the NEMO-IKKA-IKKB complex. In turn, MAP3K7/TAK1 activates IKKs (CHUK/IKKA and IKBKB/IKKB) leading to NF-kappa-B nuclear translocation and activation. Alternatively, phosphorylates TIRAP to promote its ubiquitination and subsequent degradation. Phosphorylates the interferon regulatory factor 7 (IRF7) to induce its activation and translocation to the nucleus, resulting in transcriptional activation of type I IFN genes, which drive the cell in an antiviral state. When sumoylated, translocates to the nucleus and phosphorylates STAT3.

Regulation:
TLR3, MYD88, IRAK activates (+) TNF receptor-associated factor 6